tetronasin biosynthetic gene cluster from Streptomyces longisporoflavus (MIBiG BGC0000163)

Organism: Streptomyces longisporoflavus (NCBI taxon 28044)
Biosynthetic class: PKS
Locus: FJ462704.1
Annotation: completeness unknown, quality questionable.

Compounds
tetronasin: C35H54O8, 602.3819 Da; SMILES C[C@@H]1CCC[C@@H]([C@H]1[C@H](C)/C(=C\2/C(=O)COC2=O)/O)/C=C(\CO)/[C@H]3[C@@H](CC[C@H](O3)/C=C/[C@H](C)[C@H]4[C@H](C[C@@H](O4)[C@H](C)OC)C)C; bioactivity: antibacterial, antifungal; database ids pubchem:54688688

Genes, in cluster order
ACR50750.1 (302 aa, + strand): putative ABC transporter permease protein. predicted role: transport
ACR50751.1 (252 aa, + strand): putative ABC transporter permease protein. predicted role: transport
ACR50752.1 (472 aa, - strand): conserved hypothetical protein
ACR50753.1 (299 aa, - strand): putative sugar kinase. predicted role: biosynthetic, additional
ACR50754.1 (318 aa, - strand): zinc-binding dehydrogenase. predicted role: biosynthetic, additional; domain order PKS_ER
ACR50755.1 (305 aa, - strand): integral membrane sugar transport protein. predicted role: transport
ACR50756.1 (328 aa, - strand): putative ABC transporter permease protein. predicted role: transport
ACR50757.1 (439 aa, - strand): putative multiple sugar ABC transporter solute-binding protein. predicted role: biosynthetic, additional
ACR50758.1 (253 aa, - strand): DeoR family transcriptional regulator
ACR50759.1 (572 aa, - strand): putative secreted protein
ACR50760.1 (365 aa, - strand): hypothetical protein
ACR50761.1 (479 aa, + strand): 6-phosphogluconate 1-dehydrogenase. predicted role: biosynthetic, additional
ACR50762.1 (117 aa, - strand): conserved hypothetical protein
ACR50763.1 (738 aa, - strand): periplasmic beta-glucosidase
ACR50764.1 (118 aa, - strand): hypothetical protein
ACR50765.1 (272 aa, + strand): hypothetical protein
ACR50766.1 (293 aa, - strand): putative phosphoesterase
ACR50767.1 (137 aa, - strand): hypothetical protein
tsn1 (ACR50768.1; 272 aa, + strand): putative E2-like acyltransferase component of pyruvate/2-oxoglutarate dehydrogenase
tsn2 (ACR50769.1; 431 aa, - strand): E2 dihydrolipoyl acyltransferase
tsn3 (ACR50770.1; 338 aa, - strand): pyruvate dehydrogenase E1 beta subunit. predicted role: biosynthetic, additional
tsn4 (ACR50771.1; 345 aa, - strand): pyruvate dehydrogenase E1 alpha subunit
tsn5 (ACR50772.1; 108 aa, - strand): acyl carrier protein. predicted role: biosynthetic, additional; domain order PP-binding
tsnAII (ACR50773.1; 5136 aa, + strand): polyketide synthase. predicted role: biosynthetic; domain order PKS_Docking_Nterm - PKS_KS(Modular-KS) - PKS_AT - PKS_DH - PKS_KR - PKS_PP - PKS_KS(Modular-KS) - PKS_AT - PKS_DH - PKS_KR - PKS_PP - PKS_KS(Modular-KS) - PKS_AT - PKS_KR - PKS_PP - PKS_Docking_Cterm
tsnAIII (ACR50774.1; 5630 aa, + strand): polyketide synthase. predicted role: biosynthetic; domain order PKS_Docking_Nterm - PKS_KS(Modular-KS) - PKS_AT - PKS_DH - PKS_ER - PKS_KR - PKS_PP - PKS_KS(Modular-KS) - PKS_AT - PKS_DH - PKS_KR - ACP - PKS_KS(Modular-KS) - PKS_AT - PKS_DH - PKS_KR - ACP - PKS_Docking_Cterm
tsnAIV (ACR50775.1; 6036 aa, + strand): polyketide synthase. predicted role: biosynthetic; domain order PKS_Docking_Nterm - PKS_KS(Modular-KS) - PKS_AT - PKS_DH - PKS_ER - PKS_KR - PKS_PP - PKS_KS(Modular-KS) - PKS_AT - PKS_DH - PKS_ER - PKS_KR - PKS_PP - PKS_KS(Modular-KS) - PKS_AT - PKS_DH - PKS_KR - PKS_PP - PKS_Docking_Cterm
tsnB (ACR50776.1; 139 aa, + strand): epoxide hydrolase
tsn7 (ACR50777.1; 422 aa, + strand): putative major facilitator transporter. predicted role: transport
tsn8 (ACR50778.1; 290 aa, - strand): methyltransferase. predicted role: biosynthetic, additional; domain order oMT
tsn9 (ACR50779.1; 350 aa, + strand): putative 3-oxoacyl-ACP synthase III. predicted role: biosynthetic, additional; domains fabH
tsnC (ACR50780.1; 477 aa, + strand): epoxidase. predicted role: biosynthetic, additional
tsn11 (ACR50781.1; 500 aa, - strand): putative FAD-dependent oxygenase. predicted role: biosynthetic, additional
tsnAV (ACR50782.1; 1553 aa, - strand): polyketide synthase. predicted role: biosynthetic; domain order PKS_Docking_Nterm - PKS_KS(Modular-KS) - PKS_AT - PKS_KR - ACP
tsn12 (ACR50783.1; 394 aa, - strand): P450 monooxygenase. predicted role: biosynthetic, additional; domains p450
tsn13 (ACR50784.1; 350 aa, + strand): putative 3-oxoacyl-ACP synthase III. predicted role: biosynthetic, additional; domains fabH
tsnAI (ACR50785.1; 5029 aa, - strand): polyketide synthase. predicted role: biosynthetic; domain order PKS_KS(Hybrid-KS) - PKS_AT - ACP - PKS_KS(Modular-KS) - PKS_AT - PKS_DH - PKS_KR - ACP - PKS_KS(Modular-KS) - PKS_AT - PKS_DH - PKS_ER - PKS_KR - ACP - PKS_Docking_Cterm
tsn14 (ACR50786.1; 178 aa, + strand): putative regulatory protein
tsn15 (ACR50787.1; 540 aa, - strand): putative ABC transporter, membrane spanning protein
tsn16 (ACR50788.1; 301 aa, - strand): putative ABC transporter, ATP binding component. predicted role: transport
tsn17 (ACR50789.1; 256 aa, + strand): putative pathway specific activator. predicted role: regulatory
tsn18 (ACR50790.1; 294 aa, + strand): putative oxidoreductase. predicted role: biosynthetic, additional; domain order TauD
tsnDIII (ACR50791.1; 2097 aa, + strand): putative polyketide synthase. predicted role: biosynthetic; domain order PKS_KS(Hybrid-KS) - PKS_AT - PKS_DH - PKS_ER - PKS_KR - PKS_PP
tsn19 (ACR50792.1; 520 aa, + strand): putative acyl-CoA synthase. predicted role: biosynthetic, additional; domain order AMP-binding
tsn20 (ACR50793.1; 423 aa, + strand): putative P450 monooxygenase. predicted role: biosynthetic, additional; domains p450
tsn20a (ACR50794.1; 255 aa, - strand): putative type II thioesterase. predicted role: biosynthetic, additional; domain order Thioesterase
tsnDII (ACR50795.1; 1502 aa, - strand): putative polyketide synthase. predicted role: biosynthetic; domain order PKS_KS(Hybrid-KS) - PKS_DH - PKS_PP - Thioesterase
tsnDI (ACR50796.1; 2476 aa, - strand): putative polyketide synthase. predicted role: biosynthetic; domain order PKS_AT - PP-binding - PKS_KS(Trans-AT-KS) - Trans-AT_docking - PKS_PP - PKS_KS(Trans-AT-KS) - Trans-AT_docking - PKS_PP - PKS_KR
tsn21 (ACR50797.1; 583 aa, + strand): acyltransferase. predicted role: biosynthetic, additional; domain order CAL_domain
tsn22 (ACR50798.1; 249 aa, - strand): putative TetR-family transcriptional regulator. predicted role: regulatory
tsn23 (ACR50799.1; 379 aa, - strand): putative membrane protein
tsn24 (ACR50800.1; 918 aa, - strand): putative LuxR-family transcriptional regulator. predicted role: regulatory
tsn25 (ACR50801.1; 249 aa, - strand): putative methyltransferase. predicted role: biosynthetic, additional; domain order oMT

References: PMID 8449312